Bin1: innate immunity interactions
Curated in InnateDB. Organism: Mus musculus.

Bin1 interacts with Ido1 (transcriptional regulation; Ido1 dna). post transcriptional interference, cervical carcinoma cell, PMID 15711557